# 1-Phosphatidyl-1D-myo-inositol 3,5-bisphosphate + H2O <=> 1-Phosphatidyl-1D-myo-inositol 3-phosphate + Orthophosphate
KEGG reaction R12124

[Equation]
1-Phosphatidyl-1D-myo-inositol 3,5-bisphosphate + H2O <=> 1-Phosphatidyl-1D-myo-inositol 3-phosphate + Orthophosphate

[Compounds]
- H2O (C00001, H2O)
- Orthophosphate (C00009, H3PO4)
- 1-Phosphatidyl-1D-myo-inositol 3-phosphate (C04549, C11H18O16P2R2)
- 1-Phosphatidyl-1D-myo-inositol 3,5-bisphosphate (C11556, C11H19O19P3R2)

[Substrate-product pairs]
- 1-Phosphatidyl-1D-myo-inositol 3-phosphate / 1-Phosphatidyl-1D-myo-inositol 3,5-bisphosphate (RC00078)

[Pathways]
- Inositol phosphate metabolism (map00562)
- Metabolic pathways (map01100)

[Enzymes]
- (EC 3.1.3.-)

[Orthologs]
- phosphatidylinositol 3,5-bisphosphate 5-phosphatase (FIG4, K22913): human FIG4; budding yeast FIG4; Arabidopsis AT1G17340, ATSAC1, AT3G14205, AT3G43220, AT5G20840

[Comment]
- phosphatidylinositol 3,5-bisphosphate 5-phosphatase
